PCL2 (SGD:S000002285)
Organism: Saccharomyces cerevisiae S288C
Type: Gene Ontology causal activity model

Annotated activities:
- PCL2 has cyclin-dependent protein serine/threonine kinase regulator activity; happens during mitotic G1 phase [direct assay: PMID 7973731]
- PCL2 acts in septin ring organization [genetic interaction: PMID 19458192]
- PCL2 acts in regulation of establishment or maintenance of cell polarity [physical interaction: PMID 17853895]
Other statements:
- PCL2 (located in cellular bud neck) [direct assay: PMID 14688790]
- PCL2 (located in cellular bud tip) [direct assay: PMID 14688790]
- PCL2 (located in incipient cellular bud site) [direct assay: PMID 14688790]
- PCL2 (located in nucleus) [direct assay: PMID 14688790]
- PCL2 (part of cyclin-dependent protein kinase holoenzyme complex) [physical interaction: PMID 7973731]